3-O-{beta-D-Xyl-(1->3)-[beta-D-Gal-(1->2)]-beta-D-GlcA}-quillaic acid beta-D-Xyl-(1->4)-alpha-L-Rha-(1->2)-beta-D-Fuc ester + UDP-alpha-D-xylose = 3-O-{beta-D-Xyl-(1->3)-[beta-D-Gal-(1->2)]-beta-D-GlcA}-quillaic acid beta-D-Xyl-(1->3)-beta-D-Xyl-(1->4)-alpha-L-Rha-(1->2)-beta-D-Fuc ester + UDP + H(+)
Rhea reaction RHEA:85059

Left side:
- 3-O-{beta-D-Xyl-(1->3)-[beta-D-Gal-(1->2)]-beta-D-GlcA}-quillaic acid beta-D-Xyl-(1->4)-alpha-L-Rha-(1->2)-beta-D-Fuc ester [3-O-{β-D-Xyl-(1→3)-[β-D-Gal-(1→2)]-β-D-GlcA}-quillaic acid β-D-Xyl-(1→4)-α-L-Rha-(1→2)-β-D-Fuc ester(1−)]: CHEBI:234167; formula C64H99O32, charge -1; SMILES C[C@@H]1O[C@@H](O[C@H]2[C@H](OC(=O)[C@]34CCC(C)(C)C[C@H]3C3=CC[C@@H]5[C@@]6(C)CC[C@H](O[C@@H]7O[C@H](C(=O)[O-])[C@@H](O)[C@H](O[C@@H]8OC[C@@H](O)[C@H](O)[C@H]8O)[C@H]7O[C@@H]7O[C@H](CO)[C@H](O)[C@H](O)[C@H]7O)[C@@](C)(C=O)[C@@H]6CC[C@@]5(C)[C@]3(C)C[C@H]4O)O[C@H](C)[C@H](O)[C@@H]2O)[C@H](O)[C@H](O)[C@H]1O[C@@H]1OC[C@@H](O)[C@H](O)[C@H]1O
- UDP-alpha-D-xylose [UDP-α-D-xylose(2−)]: CHEBI:57632; formula C14H20N2O16P2, charge -2; SMILES O=c1ccn([C@@H]2O[C@H](COP(=O)([O-])OP(=O)([O-])O[C@H]3OC[C@@H](O)[C@H](O)[C@H]3O)[C@@H](O)[C@H]2O)c(=O)[nH]1
Right side:
- 3-O-{beta-D-Xyl-(1->3)-[beta-D-Gal-(1->2)]-beta-D-GlcA}-quillaic acid beta-D-Xyl-(1->3)-beta-D-Xyl-(1->4)-alpha-L-Rha-(1->2)-beta-D-Fuc ester [3-O-{β-D-Xyl-(1→3)-[β-D-Gal-(1→2)]-β-D-GlcA}-quillaic acid β-D-Xyl-(1→3)-β-D-Xyl-(1→4)-α-L-Rha-(1→2)-β-D-Fuc ester(1−)]: CHEBI:234164; formula C69H107O36, charge -1; SMILES C[C@@H]1O[C@@H](O[C@H]2[C@H](OC(=O)[C@]34CCC(C)(C)C[C@H]3C3=CC[C@@H]5[C@@]6(C)CC[C@H](O[C@@H]7O[C@H](C(=O)[O-])[C@@H](O)[C@H](O[C@@H]8OC[C@@H](O)[C@H](O)[C@H]8O)[C@H]7O[C@@H]7O[C@H](CO)[C@H](O)[C@H](O)[C@H]7O)[C@@](C)(C=O)[C@@H]6CC[C@@]5(C)[C@]3(C)C[C@H]4O)O[C@H](C)[C@H](O)[C@@H]2O)[C@H](O)[C@H](O)[C@H]1O[C@@H]1OC[C@@H](O)[C@H](O[C@@H]2OC[C@@H](O)[C@H](O)[C@H]2O)[C@H]1O
- UDP [UDP(3−)]: CHEBI:58223; formula C9H11N2O12P2, charge -3; SMILES O=c1ccn([C@@H]2O[C@H](COP(=O)([O-])OP(=O)([O-])[O-])[C@@H](O)[C@H]2O)c(=O)[nH]1
- H(+) [hydron]: CHEBI:15378; formula H, charge 1; SMILES [H+]
Reaction SMILES (left to right): [H][C@]12CC=C3[C@]4([H])CC(C)(C)CC[C@]4(C(=O)O[C@@H]4O[C@H](C)[C@H](O)[C@H](O)[C@H]4O[C@@H]4O[C@@H](C)[C@H](O[C@@H]5OC[C@@H](O)[C@H](O)[C@H]5O)[C@@H](O)[C@H]4O)[C@H](O)C[C@@]3(C)[C@]1(C)CC[C@]1([H])[C@]2(C)CC[C@H](O[C@@H]2O[C@H](C(=O)[O-])[C@@H](O)[C@H](O[C@@H]3OC[C@@H](O)[C@H](O)[C@H]3O)[C@H]2O[C@@H]2O[C@H](CO)[C@H](O)[C@H](O)[C@H]2O)[C@@]1(C)C=O.O=C1C=CN([C@@H]2O[C@H](COP(=O)([O-])OP(=O)([O-])O[C@H]3OC[C@@H](O)[C@H](O)[C@H]3O)[C@@H](O)[C@H]2O)C(=O)N1>>[H][C@]12CC=C3[C@]4([H])CC(C)(C)CC[C@]4(C(=O)O[C@@H]4O[C@H](C)[C@H](O)[C@H](O)[C@H]4O[C@@H]4O[C@@H](C)[C@H](O[C@@H]5OC[C@@H](O)[C@H](O[C@@H]6OC[C@@H](O)[C@H](O)[C@H]6O)[C@H]5O)[C@@H](O)[C@H]4O)[C@H](O)C[C@@]3(C)[C@]1(C)CC[C@]1([H])[C@]2(C)CC[C@H](O[C@@H]2O[C@H](C(=O)[O-])[C@@H](O)[C@H](O[C@@H]3OC[C@@H](O)[C@H](O)[C@H]3O)[C@H]2O[C@@H]2O[C@H](CO)[C@H](O)[C@H](O)[C@H]2O)[C@@]1(C)C=O.O=C1C=CN([C@@H]2O[C@H](COP(=O)([O-])OP(=O)([O-])[O-])[C@@H](O)[C@H]2O)C(=O)N1.[H+]
Status: approved, chemically balanced.
Cross-references: KEGG R13161

Enzymes curated in Swiss-Prot (1 proteins, 1 organisms):
- Saponaria officinalis (Common soapwort) (Lychnis saponaria): UGT73M2, UDP-glucosyl transferase 73M2 (A0AAW1J1B8; physiological direction left-to-right; experimental; PMID:39043959)

Literature: PMID:36952412, PMID:39043959
